REV3L: pathway-derived functional interactions
Reactome functional interaction network. Organism: Homo sapiens.

REV3L is acted on by [expression control] NFKB1, TFAP2A.
REV3L is functionally linked, without direction, to [same complex, shared input] MAD2L2, PCNA, POLI, POLK, REV1, RFC1, RFC2, RFC3, RFC4, RFC5, RPA1, RPA2, RPA3, RPS27A, UBA52, UBB, UBC.